Heterotrimeric GTP-binding protein coupled receptor signaling pathway (through_G_alpha_s,_cholera_toxin,_adenylate_cyclase_and_cAMP) ( GPCR signaling (cholera toxin) ) (part 9 of 13)
Source: INOH, through Pathway Commons. Organism: Homo sapiens.
These relations were computed from reaction records, so a cited paper may support only one of the underlying steps. Where INOH names a whole class, such as kinases, every member is listed, tested or not.

Relations between its molecules:
Found in complexes with one another: FZD6, WNT9A [PMID 14734786].
Found in complexes with one another: FZD6, WNT9B [PMID 14734786].
Found in complexes with one another: FZD7, GNAS, GNB3, GNGT2 [PMID 14734786].
Found in complexes with one another: FZD7, GNB5 [PMID 14734786].
Found in complexes with one another: AGT, FZD7 [PMID 14734786].
Found in complexes with one another: AREG, FZD7 [PMID 14734786].
Found in complexes with one another: AVP, FZD7 [PMID 14734786].
Found in complexes with one another: BDNF, FZD7 [PMID 14734786].
Found in complexes with one another: BMP10, FZD7 [PMID 14734786].
Found in complexes with one another: BMP15, FZD7 [PMID 14734786].
Found in complexes with one another: BMP2, FZD7 [PMID 14734786].
Found in complexes with one another: BMP3, FZD7 [PMID 14734786].
Found in complexes with one another: BMP4, FZD7 [PMID 14734786].
Found in complexes with one another: BMP5, FZD7 [PMID 14734786].
Found in complexes with one another: BMP6, FZD7 [PMID 14734786].
Found in complexes with one another: BMP7, FZD7 [PMID 14734786].
Found in complexes with one another: BMP8B, FZD7 [PMID 14734786].
Found in complexes with one another: BTC, FZD7 [PMID 14734786].
Found in complexes with one another: CALCA, FZD7 [PMID 14734786].
Found in complexes with one another: CALCB, FZD7 [PMID 14734786].
Found in complexes with one another: CCK, FZD7 [PMID 14734786].
Found in complexes with one another: CD40LG, FZD7 [PMID 14734786].
Found in complexes with one another: CD80, FZD7 [PMID 14734786].
Found in complexes with one another: CD86, FZD7 [PMID 14734786].
Found in complexes with one another: CGA, FZD7 [PMID 14734786].
Found in complexes with one another: CRH, FZD7 [PMID 14734786].
Found in complexes with one another: CSF2, FZD7 [PMID 14734786].
Found in complexes with one another: CSF3, FZD7 [PMID 14734786].
Found in complexes with one another: CXCL8, FZD7 [PMID 14734786].
Found in complexes with one another: DBI, FZD7 [PMID 14734786].
Found in complexes with one another: DHH, FZD7 [PMID 14734786].
Found in complexes with one another: DLL1, FZD7 [PMID 14734786].
Found in complexes with one another: DLL3, FZD7 [PMID 14734786].
Found in complexes with one another: DLL4, FZD7 [PMID 14734786].
Found in complexes with one another: EDN1, FZD7 [PMID 14734786].
Found in complexes with one another: EDN2, FZD7 [PMID 14734786].
Found in complexes with one another: EDN3, FZD7 [PMID 14734786].
Found in complexes with one another: EGF, FZD7 [PMID 14734786].
Found in complexes with one another: EPO, FZD7 [PMID 14734786].
Found in complexes with one another: EREG, FZD7 [PMID 14734786].
Found in complexes with one another: FASLG, FZD7 [PMID 14734786].
Found in complexes with one another: FGF1, FZD7 [PMID 14734786].
Found in complexes with one another: FGF10, FZD7 [PMID 14734786].
Found in complexes with one another: FGF11, FZD7 [PMID 14734786].
Found in complexes with one another: FGF13, FZD7 [PMID 14734786].
Found in complexes with one another: FGF14, FZD7 [PMID 14734786].
Found in complexes with one another: FGF16, FZD7 [PMID 14734786].
Found in complexes with one another: FGF17, FZD7 [PMID 14734786].
Found in complexes with one another: FGF18, FZD7 [PMID 14734786].
Found in complexes with one another: FGF19, FZD7 [PMID 14734786].
Found in complexes with one another: FGF2, FZD7 [PMID 14734786].
Found in complexes with one another: FGF20, FZD7 [PMID 14734786].
Found in complexes with one another: FGF21, FZD7 [PMID 14734786].
Found in complexes with one another: FGF22, FZD7 [PMID 14734786].
Found in complexes with one another: FGF23, FZD7 [PMID 14734786].
Found in complexes with one another: FGF3, FZD7 [PMID 14734786].
Found in complexes with one another: FGF4, FZD7 [PMID 14734786].
Found in complexes with one another: FGF5, FZD7 [PMID 14734786].
Found in complexes with one another: FGF6, FZD7 [PMID 14734786].
Found in complexes with one another: FGF7, FZD7 [PMID 14734786].
Found in complexes with one another: FGF8, FZD7 [PMID 14734786].
Found in complexes with one another: FGF9, FZD7 [PMID 14734786].
Found in complexes with one another: FSHB, FZD7 [PMID 14734786].
Found in complexes with one another: FZD7, GAL [PMID 14734786].
Found in complexes with one another: FZD7, GAST [PMID 14734786].
Found in complexes with one another: FZD7, GCG [PMID 14734786].
Found in complexes with one another: FZD7, GDF10 [PMID 14734786].
Found in complexes with one another: FZD7, GDF11 [PMID 14734786].
Found in complexes with one another: FZD7, GDF2 [PMID 14734786].
Found in complexes with one another: FZD7, GDF3 [PMID 14734786].
Found in complexes with one another: FZD7, GDF5 [PMID 14734786].
Found in complexes with one another: FZD7, GDF6 [PMID 14734786].
Found in complexes with one another: FZD7, GDF7 [PMID 14734786].
Found in complexes with one another: FZD7, GDF9 [PMID 14734786].
Found in complexes with one another: FZD7, GDNF [PMID 14734786].
Found in complexes with one another: FZD7, GH1 [PMID 14734786].
Found in complexes with one another: FZD7, GHRH [PMID 14734786].
Found in complexes with one another: FZD7, GIP [PMID 14734786].
Found in complexes with one another: FZD7, GNRH1 [PMID 14734786].
Found in complexes with one another: FZD7, GRP [PMID 14734786].
Found in complexes with one another: FZD7, HBEGF [PMID 14734786].
Found in complexes with one another: FZD7, HGF [PMID 14734786].
Found in complexes with one another: FZD7, IFNA1 [PMID 14734786].
Found in complexes with one another: FZD7, IFNA10 [PMID 14734786].
Found in complexes with one another: FZD7, IFNA13 [PMID 14734786].
Found in complexes with one another: FZD7, IFNA14 [PMID 14734786].
Found in complexes with one another: FZD7, IFNA16 [PMID 14734786].
Found in complexes with one another: FZD7, IFNA17 [PMID 14734786].
Found in complexes with one another: FZD7, IFNA2 [PMID 14734786].
Found in complexes with one another: FZD7, IFNA21 [PMID 14734786].
Found in complexes with one another: FZD7, IFNA4 [PMID 14734786].
Found in complexes with one another: FZD7, IFNA5 [PMID 14734786].
Found in complexes with one another: FZD7, IFNA6 [PMID 14734786].
Found in complexes with one another: FZD7, IFNA7 [PMID 14734786].
Found in complexes with one another: FZD7, IFNA8 [PMID 14734786].
Found in complexes with one another: FZD7, IFNB1 [PMID 14734786].
Found in complexes with one another: FZD7, IFNG [PMID 14734786].
Found in complexes with one another: FZD7, IFNW1 [PMID 14734786].
Found in complexes with one another: FZD7, IGF1 [PMID 14734786].
Found in complexes with one another: FZD7, IGF2 [PMID 14734786].
Found in complexes with one another: FZD7, IHH [PMID 14734786].
Found in complexes with one another: FZD7, IL10 [PMID 14734786].
Found in complexes with one another: FZD7, IL11 [PMID 14734786].
Found in complexes with one another: FZD7, IL12A [PMID 14734786].
Found in complexes with one another: FZD7, IL12B [PMID 14734786].
Found in complexes with one another: FZD7, IL13 [PMID 14734786].
Found in complexes with one another: FZD7, IL15 [PMID 14734786].
Found in complexes with one another: FZD7, IL16 [PMID 14734786].
Found in complexes with one another: FZD7, IL17A [PMID 14734786].
Found in complexes with one another: FZD7, IL18 [PMID 14734786].
Found in complexes with one another: FZD7, IL1A [PMID 14734786].
Found in complexes with one another: FZD7, IL1B [PMID 14734786].
Found in complexes with one another: FZD7, IL3 [PMID 14734786].
Found in complexes with one another: FZD7, IL4 [PMID 14734786].
Found in complexes with one another: FZD7, IL5 [PMID 14734786].
Found in complexes with one another: FZD7, IL6 [PMID 14734786].
Found in complexes with one another: FZD7, IL7 [PMID 14734786].
Found in complexes with one another: FZD7, IL9 [PMID 14734786].
Found in complexes with one another: FZD7, INHA [PMID 14734786].
Found in complexes with one another: FZD7, INHBA [PMID 14734786].
Found in complexes with one another: FZD7, INHBB [PMID 14734786].
Found in complexes with one another: FZD7, INHBC [PMID 14734786].
Found in complexes with one another: FZD7, INHBE [PMID 14734786].
Found in complexes with one another: FZD7, INS [PMID 14734786].
Found in complexes with one another: FZD7, JAG1 [PMID 14734786].
Found in complexes with one another: FZD7, JAG2 [PMID 14734786].
Found in complexes with one another: FZD7, KITLG [PMID 14734786].
Found in complexes with one another: FZD7, KNG1 [PMID 14734786].
Found in complexes with one another: FZD7, LEP [PMID 14734786].
Found in complexes with one another: FZD7, LHB [PMID 14734786].
Found in complexes with one another: FZD7, LIF [PMID 14734786].
Found in complexes with one another: FZD7, LTA [PMID 14734786].
Found in complexes with one another: FZD7, MLN [PMID 14734786].
Found in complexes with one another: FZD7, MSTN [PMID 14734786].
Found in complexes with one another: FZD7, NDP [PMID 14734786].
Found in complexes with one another: FZD7, NGF [PMID 14734786].
Found in complexes with one another: FZD7, NODAL [PMID 14734786].
Found in complexes with one another: FZD7, NPPA [PMID 14734786].
Found in complexes with one another: FZD7, NPY [PMID 14734786].
Found in complexes with one another: FZD7, NRG1 [PMID 14734786].
Found in complexes with one another: FZD7, NRG2 [PMID 14734786].
Found in complexes with one another: FZD7, NRG3 [PMID 14734786].
Found in complexes with one another: FZD7, NRG4 [PMID 14734786].
Found in complexes with one another: FZD7, NTF3 [PMID 14734786].
Found in complexes with one another: FZD7, NTF4 [PMID 14734786].
Found in complexes with one another: FZD7, OXT [PMID 14734786].
Found in complexes with one another: FZD7, PDGFA [PMID 14734786].
Found in complexes with one another: FZD7, PDGFB [PMID 14734786].
Found in complexes with one another: FZD7, POMC [PMID 14734786].
Found in complexes with one another: FZD7, PPY [PMID 14734786].
Found in complexes with one another: FZD7, PRL [PMID 14734786].
Found in complexes with one another: FZD7, PRLH [PMID 14734786].
Found in complexes with one another: FZD7, PYY [PMID 14734786].
Found in complexes with one another: FZD7, SCT [PMID 14734786].
Found in complexes with one another: FZD7, SHH [PMID 14734786].
Found in complexes with one another: FZD7, SST [PMID 14734786].
Found in complexes with one another: FZD7, TAC1 [PMID 14734786].
Found in complexes with one another: FZD7, TAC3 [PMID 14734786].
Found in complexes with one another: FZD7, TGFA [PMID 14734786].
Found in complexes with one another: FZD7, TGFB1 [PMID 14734786].
Found in complexes with one another: FZD7, TGFB2 [PMID 14734786].
Found in complexes with one another: FZD7, TGFB3 [PMID 14734786].
Found in complexes with one another: FZD7, THPO [PMID 14734786].
Found in complexes with one another: FZD7, TNF [PMID 14734786].
Found in complexes with one another: FZD7, TNFSF10 [PMID 14734786].
Found in complexes with one another: FZD7, TRH [PMID 14734786].
Found in complexes with one another: FZD7, TSHB [PMID 14734786].
Found in complexes with one another: FZD7, TXLNA [PMID 14734786].
Found in complexes with one another: FZD7, VEGFA [PMID 14734786].
Found in complexes with one another: FZD7, VEGFB [PMID 14734786].
Found in complexes with one another: FZD7, VEGFC [PMID 14734786].
Found in complexes with one another: FZD7, VEGFD [PMID 14734786].
Found in complexes with one another: FZD7, VIP [PMID 14734786].
Found in complexes with one another: FZD7, WNT1 [PMID 14734786].
Found in complexes with one another: FZD7, WNT10A [PMID 14734786].
Found in complexes with one another: FZD7, WNT10B [PMID 14734786].
Found in complexes with one another: FZD7, WNT11 [PMID 14734786].
Found in complexes with one another: FZD7, WNT16 [PMID 14734786].
Found in complexes with one another: FZD7, WNT2 [PMID 14734786].
Found in complexes with one another: FZD7, WNT2B [PMID 14734786].
Found in complexes with one another: FZD7, WNT3 [PMID 14734786].
Found in complexes with one another: FZD7, WNT3A [PMID 14734786].
Found in complexes with one another: FZD7, WNT4 [PMID 14734786].
Found in complexes with one another: FZD7, WNT5A [PMID 14734786].
Found in complexes with one another: FZD7, WNT5B [PMID 14734786].
Found in complexes with one another: FZD7, WNT6 [PMID 14734786].
Found in complexes with one another: FZD7, WNT7A [PMID 14734786].
Found in complexes with one another: FZD7, WNT7B [PMID 14734786].
Found in complexes with one another: FZD7, WNT8A [PMID 14734786].
Found in complexes with one another: FZD7, WNT8B [PMID 14734786].
Found in complexes with one another: FZD7, WNT9A [PMID 14734786].
Found in complexes with one another: FZD7, WNT9B [PMID 14734786].
Found in complexes with one another: FZD8, GNAS, GNB3, GNGT2 [PMID 14734786].
Found in complexes with one another: FZD8, GNB5 [PMID 14734786].
Found in complexes with one another: AGT, FZD8 [PMID 14734786].
Found in complexes with one another: AREG, FZD8 [PMID 14734786].
Found in complexes with one another: AVP, FZD8 [PMID 14734786].
Found in complexes with one another: BDNF, FZD8 [PMID 14734786].
Found in complexes with one another: BMP10, FZD8 [PMID 14734786].
Found in complexes with one another: BMP15, FZD8 [PMID 14734786].
Found in complexes with one another: BMP2, FZD8 [PMID 14734786].
Found in complexes with one another: BMP3, FZD8 [PMID 14734786].
Found in complexes with one another: BMP4, FZD8 [PMID 14734786].
Found in complexes with one another: BMP5, FZD8 [PMID 14734786].
Found in complexes with one another: BMP6, FZD8 [PMID 14734786].
Found in complexes with one another: BMP7, FZD8 [PMID 14734786].
Found in complexes with one another: BMP8B, FZD8 [PMID 14734786].
Found in complexes with one another: BTC, FZD8 [PMID 14734786].
Found in complexes with one another: CALCA, FZD8 [PMID 14734786].
Found in complexes with one another: CALCB, FZD8 [PMID 14734786].
Found in complexes with one another: CCK, FZD8 [PMID 14734786].
Found in complexes with one another: CD40LG, FZD8 [PMID 14734786].
Found in complexes with one another: CD80, FZD8 [PMID 14734786].
Found in complexes with one another: CD86, FZD8 [PMID 14734786].
Found in complexes with one another: CGA, FZD8 [PMID 14734786].
Found in complexes with one another: CRH, FZD8 [PMID 14734786].
Found in complexes with one another: CSF2, FZD8 [PMID 14734786].
Found in complexes with one another: CSF3, FZD8 [PMID 14734786].
Found in complexes with one another: CXCL8, FZD8 [PMID 14734786].
Found in complexes with one another: DBI, FZD8 [PMID 14734786].
Found in complexes with one another: DHH, FZD8 [PMID 14734786].
Found in complexes with one another: DLL1, FZD8 [PMID 14734786].
Found in complexes with one another: DLL3, FZD8 [PMID 14734786].
Found in complexes with one another: DLL4, FZD8 [PMID 14734786].
Found in complexes with one another: EDN1, FZD8 [PMID 14734786].
Found in complexes with one another: EDN2, FZD8 [PMID 14734786].
Found in complexes with one another: EDN3, FZD8 [PMID 14734786].
Found in complexes with one another: EGF, FZD8 [PMID 14734786].
Found in complexes with one another: EPO, FZD8 [PMID 14734786].
Found in complexes with one another: EREG, FZD8 [PMID 14734786].
Found in complexes with one another: FASLG, FZD8 [PMID 14734786].
Found in complexes with one another: FGF1, FZD8 [PMID 14734786].
Found in complexes with one another: FGF10, FZD8 [PMID 14734786].
Found in complexes with one another: FGF11, FZD8 [PMID 14734786].
Found in complexes with one another: FGF13, FZD8 [PMID 14734786].
Found in complexes with one another: FGF14, FZD8 [PMID 14734786].
Found in complexes with one another: FGF16, FZD8 [PMID 14734786].
Found in complexes with one another: FGF17, FZD8 [PMID 14734786].
Found in complexes with one another: FGF18, FZD8 [PMID 14734786].
Found in complexes with one another: FGF19, FZD8 [PMID 14734786].
Found in complexes with one another: FGF2, FZD8 [PMID 14734786].
Found in complexes with one another: FGF20, FZD8 [PMID 14734786].
Found in complexes with one another: FGF21, FZD8 [PMID 14734786].
Found in complexes with one another: FGF22, FZD8 [PMID 14734786].
Found in complexes with one another: FGF23, FZD8 [PMID 14734786].
Found in complexes with one another: FGF3, FZD8 [PMID 14734786].
Found in complexes with one another: FGF4, FZD8 [PMID 14734786].
Found in complexes with one another: FGF5, FZD8 [PMID 14734786].
Found in complexes with one another: FGF6, FZD8 [PMID 14734786].
Found in complexes with one another: FGF7, FZD8 [PMID 14734786].
Found in complexes with one another: FGF8, FZD8 [PMID 14734786].
Found in complexes with one another: FGF9, FZD8 [PMID 14734786].
Found in complexes with one another: FSHB, FZD8 [PMID 14734786].
Found in complexes with one another: FZD8, GAL [PMID 14734786].
Found in complexes with one another: FZD8, GAST [PMID 14734786].
Found in complexes with one another: FZD8, GCG [PMID 14734786].
Found in complexes with one another: FZD8, GDF10 [PMID 14734786].
Found in complexes with one another: FZD8, GDF11 [PMID 14734786].
Found in complexes with one another: FZD8, GDF2 [PMID 14734786].
Found in complexes with one another: FZD8, GDF3 [PMID 14734786].
Found in complexes with one another: FZD8, GDF5 [PMID 14734786].
Found in complexes with one another: FZD8, GDF6 [PMID 14734786].
Found in complexes with one another: FZD8, GDF7 [PMID 14734786].
Found in complexes with one another: FZD8, GDF9 [PMID 14734786].
Found in complexes with one another: FZD8, GDNF [PMID 14734786].
Found in complexes with one another: FZD8, GH1 [PMID 14734786].
Found in complexes with one another: FZD8, GHRH [PMID 14734786].
Found in complexes with one another: FZD8, GIP [PMID 14734786].
Found in complexes with one another: FZD8, GNRH1 [PMID 14734786].
Found in complexes with one another: FZD8, GRP [PMID 14734786].
Found in complexes with one another: FZD8, HBEGF [PMID 14734786].
Found in complexes with one another: FZD8, HGF [PMID 14734786].
Found in complexes with one another: FZD8, IFNA1 [PMID 14734786].
Found in complexes with one another: FZD8, IFNA10 [PMID 14734786].
Found in complexes with one another: FZD8, IFNA13 [PMID 14734786].
Found in complexes with one another: FZD8, IFNA14 [PMID 14734786].
Found in complexes with one another: FZD8, IFNA16 [PMID 14734786].
Found in complexes with one another: FZD8, IFNA17 [PMID 14734786].
Found in complexes with one another: FZD8, IFNA2 [PMID 14734786].
Found in complexes with one another: FZD8, IFNA21 [PMID 14734786].
Found in complexes with one another: FZD8, IFNA4 [PMID 14734786].
Found in complexes with one another: FZD8, IFNA5 [PMID 14734786].
Found in complexes with one another: FZD8, IFNA6 [PMID 14734786].
Found in complexes with one another: FZD8, IFNA7 [PMID 14734786].
Found in complexes with one another: FZD8, IFNA8 [PMID 14734786].
Found in complexes with one another: FZD8, IFNB1 [PMID 14734786].
Found in complexes with one another: FZD8, IFNG [PMID 14734786].
Found in complexes with one another: FZD8, IFNW1 [PMID 14734786].
Found in complexes with one another: FZD8, IGF1 [PMID 14734786].
Found in complexes with one another: FZD8, IGF2 [PMID 14734786].
Found in complexes with one another: FZD8, IHH [PMID 14734786].
Found in complexes with one another: FZD8, IL10 [PMID 14734786].
Found in complexes with one another: FZD8, IL11 [PMID 14734786].
Found in complexes with one another: FZD8, IL12A [PMID 14734786].
Found in complexes with one another: FZD8, IL12B [PMID 14734786].
Found in complexes with one another: FZD8, IL13 [PMID 14734786].
Found in complexes with one another: FZD8, IL15 [PMID 14734786].
Found in complexes with one another: FZD8, IL16 [PMID 14734786].
Found in complexes with one another: FZD8, IL17A [PMID 14734786].
Found in complexes with one another: FZD8, IL18 [PMID 14734786].
Found in complexes with one another: FZD8, IL1A [PMID 14734786].
Found in complexes with one another: FZD8, IL1B [PMID 14734786].
Found in complexes with one another: FZD8, IL3 [PMID 14734786].
Found in complexes with one another: FZD8, IL4 [PMID 14734786].
Found in complexes with one another: FZD8, IL5 [PMID 14734786].
Found in complexes with one another: FZD8, IL6 [PMID 14734786].
Found in complexes with one another: FZD8, IL7 [PMID 14734786].
Found in complexes with one another: FZD8, IL9 [PMID 14734786].
Found in complexes with one another: FZD8, INHA [PMID 14734786].
Found in complexes with one another: FZD8, INHBA [PMID 14734786].
Found in complexes with one another: FZD8, INHBB [PMID 14734786].
Found in complexes with one another: FZD8, INHBC [PMID 14734786].
Found in complexes with one another: FZD8, INHBE [PMID 14734786].
Found in complexes with one another: FZD8, INS [PMID 14734786].
Found in complexes with one another: FZD8, JAG1 [PMID 14734786].
Found in complexes with one another: FZD8, JAG2 [PMID 14734786].
Found in complexes with one another: FZD8, KITLG [PMID 14734786].
Found in complexes with one another: FZD8, KNG1 [PMID 14734786].
Found in complexes with one another: FZD8, LEP [PMID 14734786].
Found in complexes with one another: FZD8, LHB [PMID 14734786].
Found in complexes with one another: FZD8, LIF [PMID 14734786].
Found in complexes with one another: FZD8, LTA [PMID 14734786].
Found in complexes with one another: FZD8, MLN [PMID 14734786].
Found in complexes with one another: FZD8, MSTN [PMID 14734786].
Found in complexes with one another: FZD8, NDP [PMID 14734786].
Found in complexes with one another: FZD8, NGF [PMID 14734786].
Found in complexes with one another: FZD8, NODAL [PMID 14734786].
Found in complexes with one another: FZD8, NPPA [PMID 14734786].
Found in complexes with one another: FZD8, NPY [PMID 14734786].
Found in complexes with one another: FZD8, NRG1 [PMID 14734786].
Found in complexes with one another: FZD8, NRG2 [PMID 14734786].
Found in complexes with one another: FZD8, NRG3 [PMID 14734786].
Found in complexes with one another: FZD8, NRG4 [PMID 14734786].
Found in complexes with one another: FZD8, NTF3 [PMID 14734786].
Found in complexes with one another: FZD8, NTF4 [PMID 14734786].
Found in complexes with one another: FZD8, OXT [PMID 14734786].
Found in complexes with one another: FZD8, PDGFA [PMID 14734786].
Found in complexes with one another: FZD8, PDGFB [PMID 14734786].
Found in complexes with one another: FZD8, POMC [PMID 14734786].
Found in complexes with one another: FZD8, PPY [PMID 14734786].
Found in complexes with one another: FZD8, PRL [PMID 14734786].
Found in complexes with one another: FZD8, PRLH [PMID 14734786].
Found in complexes with one another: FZD8, PYY [PMID 14734786].
Found in complexes with one another: FZD8, SCT [PMID 14734786].
Found in complexes with one another: FZD8, SHH [PMID 14734786].
Found in complexes with one another: FZD8, SST [PMID 14734786].
Found in complexes with one another: FZD8, TAC1 [PMID 14734786].
Found in complexes with one another: FZD8, TAC3 [PMID 14734786].
Found in complexes with one another: FZD8, TGFA [PMID 14734786].
Found in complexes with one another: FZD8, TGFB1 [PMID 14734786].
Found in complexes with one another: FZD8, TGFB2 [PMID 14734786].
Found in complexes with one another: FZD8, TGFB3 [PMID 14734786].
Found in complexes with one another: FZD8, THPO [PMID 14734786].
Found in complexes with one another: FZD8, TNF [PMID 14734786].
Found in complexes with one another: FZD8, TNFSF10 [PMID 14734786].
Found in complexes with one another: FZD8, TRH [PMID 14734786].
Found in complexes with one another: FZD8, TSHB [PMID 14734786].
Found in complexes with one another: FZD8, TXLNA [PMID 14734786].
Found in complexes with one another: FZD8, VEGFA [PMID 14734786].
Found in complexes with one another: FZD8, VEGFB [PMID 14734786].
Found in complexes with one another: FZD8, VEGFC [PMID 14734786].
Found in complexes with one another: FZD8, VEGFD [PMID 14734786].
Found in complexes with one another: FZD8, VIP [PMID 14734786].
Found in complexes with one another: FZD8, WNT1 [PMID 14734786].
Found in complexes with one another: FZD8, WNT10A [PMID 14734786].
Found in complexes with one another: FZD8, WNT10B [PMID 14734786].
Found in complexes with one another: FZD8, WNT11 [PMID 14734786].
Found in complexes with one another: FZD8, WNT16 [PMID 14734786].
Found in complexes with one another: FZD8, WNT2 [PMID 14734786].
Found in complexes with one another: FZD8, WNT2B [PMID 14734786].
Found in complexes with one another: FZD8, WNT3 [PMID 14734786].
Found in complexes with one another: FZD8, WNT3A [PMID 14734786].
Found in complexes with one another: FZD8, WNT4 [PMID 14734786].
Found in complexes with one another: FZD8, WNT5A [PMID 14734786].
Found in complexes with one another: FZD8, WNT5B [PMID 14734786].
Found in complexes with one another: FZD8, WNT6 [PMID 14734786].
Found in complexes with one another: FZD8, WNT7A [PMID 14734786].
Found in complexes with one another: FZD8, WNT7B [PMID 14734786].
Found in complexes with one another: FZD8, WNT8A [PMID 14734786].
Found in complexes with one another: FZD8, WNT8B [PMID 14734786].
Found in complexes with one another: FZD8, WNT9A [PMID 14734786].
Found in complexes with one another: FZD8, WNT9B [PMID 14734786].
Found in complexes with one another: FZD9, GNAS, GNB3, GNGT2 [PMID 14734786].
Found in complexes with one another: FZD9, GNB5 [PMID 14734786].
Found in complexes with one another: AGT, FZD9 [PMID 14734786].
Found in complexes with one another: AREG, FZD9 [PMID 14734786].
Found in complexes with one another: AVP, FZD9 [PMID 14734786].
Found in complexes with one another: BDNF, FZD9 [PMID 14734786].
Found in complexes with one another: BMP10, FZD9 [PMID 14734786].
Found in complexes with one another: BMP15, FZD9 [PMID 14734786].
Found in complexes with one another: BMP2, FZD9 [PMID 14734786].
Found in complexes with one another: BMP3, FZD9 [PMID 14734786].
Found in complexes with one another: BMP4, FZD9 [PMID 14734786].
Found in complexes with one another: BMP5, FZD9 [PMID 14734786].
Found in complexes with one another: BMP6, FZD9 [PMID 14734786].
Found in complexes with one another: BMP7, FZD9 [PMID 14734786].
Found in complexes with one another: BMP8B, FZD9 [PMID 14734786].
Found in complexes with one another: BTC, FZD9 [PMID 14734786].
Found in complexes with one another: CALCA, FZD9 [PMID 14734786].
Found in complexes with one another: CALCB, FZD9 [PMID 14734786].
Found in complexes with one another: CCK, FZD9 [PMID 14734786].
Found in complexes with one another: CD40LG, FZD9 [PMID 14734786].
Found in complexes with one another: CD80, FZD9 [PMID 14734786].
Found in complexes with one another: CD86, FZD9 [PMID 14734786].
Found in complexes with one another: CGA, FZD9 [PMID 14734786].
Found in complexes with one another: CRH, FZD9 [PMID 14734786].
Found in complexes with one another: CSF2, FZD9 [PMID 14734786].
Found in complexes with one another: CSF3, FZD9 [PMID 14734786].
Found in complexes with one another: CXCL8, FZD9 [PMID 14734786].
Found in complexes with one another: DBI, FZD9 [PMID 14734786].
Found in complexes with one another: DHH, FZD9 [PMID 14734786].
Found in complexes with one another: DLL1, FZD9 [PMID 14734786].
Found in complexes with one another: DLL3, FZD9 [PMID 14734786].
Found in complexes with one another: DLL4, FZD9 [PMID 14734786].
Found in complexes with one another: EDN1, FZD9 [PMID 14734786].
Found in complexes with one another: EDN2, FZD9 [PMID 14734786].
Found in complexes with one another: EDN3, FZD9 [PMID 14734786].
Found in complexes with one another: EGF, FZD9 [PMID 14734786].
Found in complexes with one another: EPO, FZD9 [PMID 14734786].
Found in complexes with one another: EREG, FZD9 [PMID 14734786].
Found in complexes with one another: FASLG, FZD9 [PMID 14734786].
Found in complexes with one another: FGF1, FZD9 [PMID 14734786].
Found in complexes with one another: FGF10, FZD9 [PMID 14734786].
Found in complexes with one another: FGF11, FZD9 [PMID 14734786].
Found in complexes with one another: FGF13, FZD9 [PMID 14734786].
Found in complexes with one another: FGF14, FZD9 [PMID 14734786].
Found in complexes with one another: FGF16, FZD9 [PMID 14734786].
Found in complexes with one another: FGF17, FZD9 [PMID 14734786].
Found in complexes with one another: FGF18, FZD9 [PMID 14734786].
Found in complexes with one another: FGF19, FZD9 [PMID 14734786].
Found in complexes with one another: FGF2, FZD9 [PMID 14734786].
Found in complexes with one another: FGF20, FZD9 [PMID 14734786].
Found in complexes with one another: FGF21, FZD9 [PMID 14734786].
Found in complexes with one another: FGF22, FZD9 [PMID 14734786].
Found in complexes with one another: FGF23, FZD9 [PMID 14734786].
Found in complexes with one another: FGF3, FZD9 [PMID 14734786].
Found in complexes with one another: FGF4, FZD9 [PMID 14734786].
Found in complexes with one another: FGF5, FZD9 [PMID 14734786].
Found in complexes with one another: FGF6, FZD9 [PMID 14734786].
Found in complexes with one another: FGF7, FZD9 [PMID 14734786].
Found in complexes with one another: FGF8, FZD9 [PMID 14734786].
Found in complexes with one another: FGF9, FZD9 [PMID 14734786].
Found in complexes with one another: FSHB, FZD9 [PMID 14734786].
Found in complexes with one another: FZD9, GAL [PMID 14734786].
Found in complexes with one another: FZD9, GAST [PMID 14734786].
Found in complexes with one another: FZD9, GCG [PMID 14734786].
Found in complexes with one another: FZD9, GDF10 [PMID 14734786].
Found in complexes with one another: FZD9, GDF11 [PMID 14734786].
Found in complexes with one another: FZD9, GDF2 [PMID 14734786].
Found in complexes with one another: FZD9, GDF3 [PMID 14734786].
Found in complexes with one another: FZD9, GDF5 [PMID 14734786].
Found in complexes with one another: FZD9, GDF6 [PMID 14734786].
Found in complexes with one another: FZD9, GDF7 [PMID 14734786].
Found in complexes with one another: FZD9, GDF9 [PMID 14734786].
Found in complexes with one another: FZD9, GDNF [PMID 14734786].
Found in complexes with one another: FZD9, GH1 [PMID 14734786].
Found in complexes with one another: FZD9, GHRH [PMID 14734786].